L-arginine degradation via ADI pathway in Lactiplantibacillus plantarum (strain ATCC BAA-793 / NCIMB 8826 / WCFS1) (Lactobacillus plantarum)

Class: Amino-acid degradation

Member: Arginine regulator, gene argR1 (lp_1411), UniProt Q88X36
  Location: Cytoplasm
  Function: Regulates the transcription of the arc operon, involved in arginine catabolism.
